Reaction: 1D-myo-inositol 3,4-bisphosphate (MNXM1102961) + phosphate (MNXM9) = 1D-myo-inositol 1,3,4-trisphosphate (MNXM1103586) + H2O (WATER)
Mass and charge balanced.
Compounds:
- 1D-myo-inositol 3,4-bisphosphate (MNXM1102961; chebi:83241), C6H10O12P2, charge -4, SMILES O=P([O-])([O-])O[C@H]1[C@H](O)[C@@H](O)[C@H](O)[C@H](O)[C@@H]1OP(=O)([O-])[O-]
- phosphate (MNXM9; chebi:43474), HO4P, charge -2, SMILES [H]OP(=O)([O-])[O-]
- 1D-myo-inositol 1,3,4-trisphosphate (MNXM1103586; chebi:58414), C6H9O15P3, charge -6, SMILES O=P([O-])([O-])O[C@H]1[C@H](O)[C@@H](O)[C@H](OP(=O)([O-])[O-])[C@@H](OP(=O)([O-])[O-])[C@H]1O
- H2O (WATER; mnx:WATER), H2O, charge 0, SMILES [H]O[H]

The same reaction in each source database:
- BiGG: Phosphate + 1D-myo-Inositol 3,4-bisphosphate = H2O H2O + 1D-myo-Inositol 1,3,4-trisphosphate
- KEGG: 1D-myo-Inositol 1,3,4-trisphosphate + H2O <=> D-myo-Inositol 3,4-bisphosphate + Orthophosphate
- MetaCyc: D-myo-inositol (1,3,4)-trisphosphate + H2O => D-myo-inositol (3,4)-bisphosphate + phosphate
- Rhea: 1D-myo-inositol 1,3,4-trisphosphate + H2O = 1D-myo-inositol 3,4-bisphosphate + phosphate
- SABIO-RK: H2O + 1D-myo-Inositol 1,3,4-trisphosphate = Phosphate + D-myo-Inositol 3,4-bisphosphate
- ModelSEED: H2O + Inositol 1,3,4-trisphosphate = Phosphate + Inositol 3,4-bisphosphate
- VMH: Water + 1D-myo-inositol 1,3,4-trisphosphate(6-) => hydrogenphosphate + 1D-myo-Inositol 3,4-bisphosphate

Names: D-myo-Inositol 1,3,4-trisphosphate 1-phosphohydrolase; D-myo-inositol 1,3,4-trisphosphate 1-phosphohydrolase; R03427; rxn758_p; inositol-1,4-bisphosphate 1-phosphatase; 3'(2'),5'-bisphosphate nucleotidase
EC numbers: 3.1.3.57 (inositol-1,4-bisphosphate 1-phosphatase); 3.1.3.7 (3'(2'),5'-bisphosphate nucleotidase)
Source identifiers: BiGG MI134PP, KEGG R03427, MetaCyc RXN-10939, Rhea 70319, SABIO-RK 3224, ModelSEED rxn02455, ModelSEED rxn32830, VMH MI134PP
MetaNetX MNXR188403
